Cytoskeleton_organization
Type: phenotype
Organism: Homo sapiens
Identifier: SIGNOR-PH89

Curated causal relations that act on it:
ESCRT-III (complex: CHMP2A, CHMP1B, CHMP7, CHMP4C, CHMP6, CHMP4A, CHMP4B, CHMP1A, CHMP5, CHMP2B, CHMP3) up-regulates Cytoskeleton_organization (phenotype) (indirect).
  Evidence (PMID 26775243; Homo sapiens): The ESCRT machinery drives a diverse collection of membrane remodeling events, including multivesicular body biogenesis, release of enveloped retroviruses and both reformation of the nuclear envelope and cytokinetic abscission during mitotic exit.